Regulon: ModE regulon
Species: Tolumonas auensis DSM 9187
Database: RegPrecise 3
Biological process: Molybdenum homeostasis
Effector: Molybdate
Regulator family: ModE
Regulator locus tag: Tola_1199, Tola_0298
Regulog: ModE - Psychromonadaceae/Aeromonadales
Regulator type: Transcription factor
Regulation mode: repressor (activator)
Size: 2 genes in 2 operons
Method: comparative genomics reconstruction; positions are relative to the first gene's start codon

Regulated operons:
- modA. Site: ATCGCTATATAAATAAATATATGGCGTT at -87 (score 6.1). Genes: modA (Tola_1211): Molybdate ABC transporter, substrate-binding protein.
- modE. Site: TACGCTGTATAGAAATATACATATCGAG at -37 (score 5.5). Genes: modE (Tola_1199): Molybdate-responsive transcriptional regulator ModE.
